fscn1a (ZFIN:ZDB-GENE-031009-1)
GO-CAM causal activity model. Organism: Danio rerio.

Annotated activities:
- fscn1a acts causally upstream of or within endoderm formation [PMID 27545838]
- fscn1a acts causally upstream of or within neural crest cell migration [PMID 25607881, PMID 27545838, PMID 28005909]
- fscn1a acts causally upstream of or within epiboly [PMID 27545838]
- fscn1a acts causally upstream of or within regulation of nodal signaling pathway [PMID 27545838]
- fscn1a acts causally upstream of or within neural crest cell migration involved in sympathetic nervous system development [PMID 25607881]
- fscn1a acts causally upstream of or within embryonic viscerocranium morphogenesis [PMID 25607881]